Reaction: Phosphatidylglycerol dihexadec 9E enoyl n C161 trans (MNXM1093942) = Phosphatidylglycerol (dihexadec-9-enoyl, n-C16:1) (MNXM739991)
Not balanced or not checked.

The same reaction in each source database:
- BiGG: Phosphatidylglycerol  dihexadec  9E  enoyl  n C161 trans = Phosphatidylglycerol (dihexadec-9-enoyl, n-C16:1)

Names: Esterified fatty acid cistrans isomerase pg161

Source identifiers: BiGG PLCTI3
MetaNetX MNXR161048
